Organism: Homo sapiens
Source: CORUM
Cell line: HeLa cells
Purification: coimmunoprecipitation; far western blotting
Reference: PMID 15181150

Subunits (2):
- RAB11FIP1 (RAB11 family interacting protein 1): Rab11 family-interacting protein 1
- RAB11A (RAB11A, member RAS oncogene family): Ras-related protein Rab-11A

Complex: RAB11FIP1-RAB11A complex
The RCP-Rab11 complex regulates the sorting of transferrin receptors from the degradative to the recycling pathway.
Synonyms: RCP-RAB11 complex
Functions: protein targeting; intracellular protein transport; protein transport; signaling receptor regulator activity
